Pathway figure: Escherichia coli Alpha-Hemolysin HlyA Induces Host Cell Polarity Changes, Epithelial Barrier Dysfunction and Cell Detachment in Human Colon Carcinoma Caco-2 Cell Model via PTEN-Dependent Dysregulation of Cell Junctions
Paper: Escherichia coli Alpha-Hemolysin HlyA Induces Host Cell Polarity Changes, Epithelial Barrier Dysfunction and Cell Detachment in Human Colon Carcinoma Caco-2 Cell Model via PTEN-Dependent Dysregulation of Cell Junctions. Emanuel Schulz, et al. Toxins (Basel). 2021 Aug;13(8):520. PMC8402498, F10
Possible Homo sapiens genes, matched automatically to the figure's text: PTEN, MAST2, AN, BAD

Caption: Canonical pathways inhibited in E. coli 536-infected Caco-2 monolayers. RNA-Seq and consecutive data analysis by IPA revealed “PTEN signaling” to be inhibited after infection. For identification of various symbols refer to the legend embedded into the figure. The schematic analysis reveals an overlay of our RNA expression dataset from what is overlayed onto the pre-existing signaling pathway. Regarding the arrows, orange color indicates activation, and blue color indicates inhibition. Grey nodes indicate no sufficient information. The pathway was visualized using the molecule prediction tool of IPA. Following the activation arrows, indicated for AKT or FAK with activated function (gear wheel-like symbols) of actin cytoskeleton regulation, cell migration, cell growth, cell survival or cell cycle progression. PIP3 points to CDC42 und Rac activation, promoting cell motility.
